Curated chemical-gene interactions, Comparative Toxicogenomics Database
Organism: Rattus norvegicus

Interactions in context:
- SULT1A1 protein results in increased sulfation of the compound (PMID 11181495)

Compound: 2-amino-1-methyl-6-(4-hydroxyphenyl)imidazo(4,5-b)pyridine (MeSH C077584)
